Rolipram (JAN/USAN/INN)
KEGG drug D01783

Properties
Formula: C16H21NO3
Exact mass: 275.1521
Mol weight: 275.34

Efficacy
Anti-inflammatory, Tranquilizer, Phosphodiesterase IV inhibitor

Targets
PDE4

Pathways of the targets
cAMP signaling pathway (hsa04024)

Classification
Target-based classification of drugs > Enzymes > Hydrolases (EC3) > Phosphodiesterases > PDE4

Cross-references
CAS: 61413-54-5
PubChem: 7848845
LigandBox: D01783
NIKKAJI: J18.478K
